Organism: Homo sapiens

Regulation collected from pathway and interaction resources:
- SFTPA1 (Pulmonary surfactant-associated protein A1) activates [this gene product] [HPRD, Wang; PMID 10781424, 11087951, 1986781]
- Signalling regulators without a cited paper, each inhibits [this gene product]: DMBT1, TGFB1 [Wang]
- Signalling regulators without a cited paper, each activates [this gene product]: FGF7, FOXA1, NR3C1 [Wang]

Intercellular roles and location: adhesion, cell adhesion, ecm, intracellular, plasma membrane, receptor, secreted

Target: SFTPA2
Identifier: Q8IWL1
Protein name: Pulmonary surfactant-associated protein A2